MBOAT4 (Homo sapiens): relations recorded in Comparative Toxicogenomics Database

MBOAT4 is affected by N(alpha)-methyl-L-tryptophan [PMID 31054353]; S-(1,2-dichlorovinyl)-L-cysteine [PMID 35811015]; aflatoxin B1 [PMID 21641981]; benzo[a]pyrene [PMID 27901495]; birabresib [PMID 35486664]; cadmium atom [PMID 35301059]; dicrotophos [PMID 28302478]; lipopolysaccharide [PMID 35811015]; sodium arsenite [PMID 29301061]; urethane [PMID 28818685].